angiotensin_model (CellML model, repository biosimulations/biosimulations-physiome)

This section calculates the control functions of angiotensin, beginning with the control of angiotensin formation by the kidneys in response to changes in the rate of flow of fluid in the renal tubules at the macula densa (MDFLW), and extending through a series of curve-fitting and sensitivity controlled equations to determine the multiple feedback effects of angiotensin to control the various aspects of circulatory function.
Encapsulation grouping component containing all the components in the Angiotensin Model. The inputs and outputs of the Angiotensin Model must be passed by this component.
AN1: This block damps the variations in rate of fluid flow in the renal tubules at the macula densa (MDFLW). The damped outflow is the variable MDFLW3. NB - REMOVED DAMPING FORM AN1!!!! AN2: This block calculates the formation rate of angiotensin (ANGSCR) at different levels of MDFLW3.
AN1: This block damps the variations in rate of fluid flow in the renal tubules at the macula densa (MDFLW). The damped outflow is the variable MDFLW3. NB - REMOVED DAMPING FORM AN1!!!!
AN2: This block calculates the formation rate of angiotensin (ANGSCR) at different levels of MDFLW3.
AN4, AN5, AN6, AN7, and AN8: Calculation of additional formation of angiotensin caused after a long-term delay. That is, when the JG cells are stimulated over long periods of time, in addition to their acute effects on secretion rate of renin and subsequent formation of angiotensin, there is a long-term increase in numbers of active JG cells to give a long-term delayed response over a period of days. The variable ANXM adjusts the magnitude of this delayed response. ANX is the total response without regard to the time delay. ANV is the time-constant of the time delay. ANX1 is the total extra secretion after factoring in the time delay effects of blocks 6, 7, and 8.

Component instantaneous_angiotensin_formation
  MDFLW3 = MDFLW
  ANGSCR = {1 / (1 + (MDFLW3 - 1) * 72) if MDFLW3 > 1; otherwise 10 - 9 / (1 + (1 - MDFLW3) * 8)}
Component time_delayed_angiotensin_formation
  values: ANX1 = ANX1_init
  ANX = (ANGSCR - 1) * ANXM
  d(ANX1)/dtime = (ANX - ANX1) / ANV
Component total_angiotensin_formation
  ANPRT = (ANGSCR + ANX1) * REK
  ANPR = {1e-05 if ANPRT < 1e-05; otherwise ANPRT}
Component artificial_angiotensin_formation
  ANPR1 = {ANGKNS if ANGKNS > 0; otherwise ANPR + ANGINF}
Component angiotensin_concentration
  values: ANC = ANC_init
  d(ANC)/dtime = (ANPR1 - ANC) / ANT
Component general_angiotensin_multiplier
  ANM = ANMUL - (ANMUL - 1) / ((ANMLL - 1) / (ANMLL - ANMUL) * (ANC - 1) * ANCSNS + 1)
Component angiotensin_effect_on_circulation
  ANU1 = (ANM - 1) * ANUM + 1
  ANU = {ANULL if ANU1 < ANULL; otherwise ANU1}
Component angiotensin_effect_on_venous_constriction
  ANUVN = (ANU - 1) * ANUVM + 1